NCOR2: innate immunity interactions
Curated in InnateDB. Organism: Homo sapiens.

Complex of 3 interactors (physical association). anti bait coimmunoprecipitation, plasmacytoid dendritic cell, PMID 27630164
Complex of 3 interactors (translational regulation; MIR16-1 rna, MIR16-2 rna, NCOR2 rna). dna directed dna polymerase assay, small cell lung cancer cell line, PMID 22292036
IGHE interacts with NCOR2 (physical association; IGHE dna). chromatin immunoprecipitation assay, B cell, peripheral blood mononuclear cell, PMID 20926124
IL8 physically interacts with NCOR2 (physical interaction; IL8 dna). chromatin immunoprecipitation assays, epithelial cell, prostate cancer cell line, PMID 15494311; cross-linking study, PMID 15494311
MYC interacts with NCOR2 (physical association). anti bait coimmunoprecipitation, plasmacytoid dendritic cell, PMID 27630164
NCOR2 interacts with ABCB11 (physical association; ABCB11 dna). chromatin immunoprecipitation assay, epithelial cell, hepatoma cell line, PMID 25675114
NCOR2 interacts with IRF7 (physical association; IRF7 dna). chromatin immunoprecipitation assay, plasmacytoid dendritic cell, peripheral blood, PMID 27630164
NCOR2 physically interacts with BIRC3 (physical interaction; BIRC3 dna). chromatin immunoprecipitation assays, epithelial cell, prostate cancer cell line, PMID 15494311; cross-linking study, PMID 15494311
NCOR2 physically interacts with RELA (physical interaction). anti tag coimmunoprecipitation, kidney cell line, PMID 12589049; pull down, PMID 16382138; pull down, PMID 10777532; two hybrid, PMID 10777532; two hybrid, PMID 12589049
NFKBIA physically interacts with NCOR2 (physical interaction). anti tag coimmunoprecipitation, kidney cell line, PMID 12589049; anti tag coimmunoprecipitation, kidney cell line, PMID 15536134; coimmunoprecipitation, kidney cell line, PMID 15536134